c1qc (ZFIN:ZDB-GENE-041010-51)
Organism: Danio rerio
Type: Gene Ontology causal activity model

Annotated activities:
- c1qc acts causally upstream of or within complement activation, classical pathway [PMID 20615881]